Automatic matches of the figure's words to Homo sapiens gene names (unchecked): EMP1, AKT1, MAP2K1, MAP2K2, MAPK13, MAPK12, PIK3CA, PIK3R6, MAPK3, MAPK1, IL18, AKT2, CCR6, MAPK14, AKT3, PIK3R4, PIK3CB, PIK3R3, MAPK11, IL1RAP, PIK3R5, PIK3CG, PIK3CD

Caption: Proposed mechanism of CCL20 production and function in human non‐small cell lung cancer. Tumour cells per se act as the initiator, receptor or promoter of CCL20 responsible for the development and formation of inflammatory microenvironment in lung cancer as well as the transformation and growth of malignancy.
Paper: Production of CCL20 from lung cancer cells induces the cell migration and proliferation through PI3K pathway. Beibei Wang, et al. J Cell Mol Med. 2016 May;20(5):920-929. PMC4831357, F7
Pathway figure: CCL20 production and function in human non‐small cell lung cancer
